MNXR196943: reaction in the MetaNetX namespace

Reaction: cyanidin 3-O-beta-D-(caffeoyl)-sambubioside + H(+) + CoA = cyanidin 3-O-beta-D-sambubioside + (E)-caffeoyl-CoA
Mass and charge balanced.
EC numbers: 2.3.1

The same reaction in each source database:
- MetaCyc RXN-16784: cyanidin 3-O-beta-D-sambubioside + (E)-caffeoyl-CoA + H+ => cyanidin 3-O-beta-D-(caffeoyl)-sambubioside + coenzyme A
